T-box(Pro) regulon
Clostridium butyricum 5521, RegPrecise 3

Biological process: Amino acid metabolism
Effector: Pro-tRNA
Regulator family: RF00230
Regulog: T-box(Pro) - Clostridiaceae
Regulator type: RNA regulatory element
Size: 1 genes in 1 operons
Method: comparative genomics reconstruction; positions are relative to the first gene's start codon

Regulated operons:
- proS. Element: TTTTAGAGCAATGAT... at -394 (score 87.7). Genes: proS (CBY_2151): Prolyl-tRNA synthetase (EC 6.1.1.15) ## Bacterial type.
